MNXR151270: chenodeoxycholate dehydrogenase

Reaction: NADH (MNXM10) + H(+) (MNXM1) + 7-oxolithocholate (MNXM65054) = chenodeoxycholate (MNXM727182) + NAD(+) (MNXM8)
Mass and charge balanced.
Compounds:
- NADH (MNXM10; chebi:57945), C21H27N7O14P2, charge -2, SMILES NC(=O)C1=CN([C@@H]2O[C@H](COP(=O)([O-])OP(=O)([O-])OC[C@H]3O[C@@H](N4C=NC5=C4N=CN=C5N)[C@H](O)[C@@H]3O)[C@@H](O)[C@H]2O)C=CC1
- H(+) (MNXM1; mnx:PROTON), H, charge 1, SMILES [H+]
- 7-oxolithocholate (MNXM65054; chebi:78605), C24H37O4, charge -1, SMILES C[C@H](CCC(=O)[O-])[C@H]1CC[C@H]2[C@@H]3C(=O)C[C@@H]4C[C@H](O)CC[C@]4(C)[C@H]3CC[C@]12C
- chenodeoxycholate (MNXM727182; chebi:36234), C24H39O4, charge -1, SMILES C[C@H](CCC(=O)[O-])[C@H]1CC[C@H]2[C@@H]3[C@H](O)C[C@@H]4C[C@H](O)CC[C@]4(C)[C@H]3CC[C@]12C
- NAD(+) (MNXM8; chebi:57540), C21H26N7O14P2, charge -1, SMILES NC(=O)C1=CC=C[N+]([C@@H]2O[C@H](COP(=O)([O-])OP(=O)([O-])OC[C@H]3O[C@@H](N4C=NC5=C4N=CN=C5N)[C@H](O)[C@@H]3O)[C@@H](O)[C@H]2O)=C1
EC numbers: 1.1.1.159 (7alpha-hydroxysteroid dehydrogenase)

The same reaction in each source database:
- MetaCyc RXN-16033 (chenodeoxycholate dehydrogenase): chenodeoxycholate + NAD+ => 7-oxolithocholate + NADH + H+
- Rhea 42036: chenodeoxycholate + NAD(+) = 7-oxolithocholate + NADH + H(+)
- SABIO-RK 9929: NAD+ + Chenodeoxycholate = NADH + H+ + 3alpha-Hydroxy-7-oxo-5beta-cholanate
- ModelSEED rxn42818 (chenodeoxycholate dehydrogenase): NAD + Chenodiol = NADH + H+ + 3alpha-hydroxy-7-oxo-5beta-cholan-24-oate
